PLEKHF2
Organism: Homo sapiens
Identifier: Q9H8W4
Protein name: Pleckstrin homology domain-containing family F member 2

Regulation collected from pathway and interaction resources:
MYC (Myc proto-oncogene protein) inhibits PLEKHF2 [SPIKE; PMID 17093053]
Transcription factors without a cited paper, each regulates transcription of PLEKHF2: E2F1 [PAZAR, RegNetwork, TRED, DoRothEA confidence A]
Binding partners, no direction known: BLOC1S6 [HPRD, HuRI, IntAct, SPIKE; PMID 16189514, 32296183]; CAVIN2 [HPRD, SPIKE; PMID 16189514]; CCDC85B [HPRD, SPIKE; PMID 16189514]; CHIC2 [HPRD, IntAct, SPIKE; PMID 16189514, 19060904]; FBXO28 [HuRI, IntAct; PMID 25416956, 32296183]; FRMD8 [HuRI, IntAct; PMID 25416956, 32296183]; GLUL [HPRD, SPIKE; PMID 16189514]; GNMT [HPRD, SPIKE; PMID 16189514]; GPBP1L1 [HPRD, SPIKE; PMID 16189514, 17145710]; HSPB7 [HuRI, IntAct; PMID 25416956, 32296183]; LDOC1 [HuRI, IntAct, SPIKE; PMID 19060904, 32296183]; MAX [HPRD, HuRI, IntAct, SPIKE; PMID 16189514, 32296183]; MBIP [HPRD, IntAct, SPIKE; PMID 16189514, 19060904]; MEAF6 [IntAct, SPIKE; PMID 19060904, 25416956]; NONO [HPRD, SPIKE; PMID 16189514]; PRKAR1A [HPRD, IntAct, SPIKE; PMID 16189514, 19060904]; PRPSAP1 [HPRD, SPIKE; PMID 16189514]; RABAC1 [HPRD, IntAct, SPIKE; PMID 16189514, 19060904]; RTN1 [HPRD, SPIKE; PMID 16189514]; RTN3 [HPRD, SPIKE; PMID 16189514]; RTN4 [HPRD, SPIKE; PMID 16189514]; SFN [HPRD, SPIKE; PMID 16189514]; SPEF1 [HPRD, HuRI, SPIKE; PMID 16189514]; TSC22D3 [HPRD, SPIKE; PMID 16189514]; UBE2Z [HPRD, HuRI, IntAct, SPIKE; PMID 16189514, 32296183, 17145710]; ZNF263 [HPRD, SPIKE; PMID 16189514]

Intercellular roles and location: intracellular